Sgms1 (MGI:MGI:2444110)
GO-CAM causal activity model. Organism: Mus musculus.

Annotated activities:
- Sgms1 has ceramide phosphoethanolamine synthase activity [PMID 25605874]
- Sgms1 acts causally upstream of or within negative regulation of extrinsic apoptotic signaling pathway [PMID 16226406]
- Sgms1 acts causally upstream of or within ceramide biosynthetic process [PMID 25605874]
Other statements:
- Sgms1 (located in Golgi trans cisterna) [PMID 14685263]